A lipid-related gene of Macaca mulatta (LIPID MAPS Proteome Database).

EC Number: 2.7.11.13
Summary: catalyzes the phospholipid and TPA-dependent, calcium independent phosphorylation of several peptide substrates [RGD, Feb 2006]

The entry described above is Prkch, protein kinase C, eta (Macaca mulatta).